# 2-deoxyuridine,2-oxoglutarate:oxygen oxidoreductase (2'-hydroxylating)
KEGG reaction R01879

Equation
Deoxyuridine + 2-Oxoglutarate + Oxygen <=> Uridine + Succinate + CO2

Compounds
* Oxygen (C00007, O2)
* CO2 (C00011, CO2)
* 2-Oxoglutarate (C00026, C5H6O5)
* Succinate (C00042, C4H6O4)
* Uridine (C00299, C9H12N2O6)
* Deoxyuridine (C00526, C9H12N2O5)

Substrate-product pairs
* Uridine / Deoxyuridine (RC00613)

Enzymes
* pyrimidine-deoxynucleoside 2'-dioxygenase (EC 1.14.11.3)

Cross-references
* RHEA: 21079
